Pathway figure: Pathological macrophages that promote inflammation or fibrosis have altered metabolism as a results of lung injury
Paper: Metabolism-driven glycosylation represents therapeutic opportunities in interstitial lung diseases. Katarzyna Drzewicka, et al. Front Immunol. 2024;15(NA). PMC10973144, F3
Text mining of the figure suggests these Homo sapiens genes: NEU1, CHIT1, STAT3, CD14, TLR2

Caption: Pathological macrophages that promote inflammation or fibrosis have altered metabolism as a results of lung injury. The metabolic shift, through hexosamine biosynthetic pathway (HBP), causes changes to the glycosylation of proteins implicated in inflammation (p65, c-Rel, STAT3, TNFR1, TLR2, TLR7, CD14, CD147, GLUT1) or fibrosis (CD206, CD301, integrins β1-β2). Inflammation can perpetuate injury to the lung and promote fibrotic changes. These alterations drive the progression of interstitial lung diseases (ILDs), including pulmonary fibrosis and sarcoidosis. While metabolism can be regulated by key glycoproteins such as GLUT1 and integrins (bolded), known therapeutic targets in ILDs, we propose a novel approach: targeting the glycans regulating proteins such as CHIT1, NEU1, and FUTs to address metabolic-driven glycosylation in ILDs
